Source: MetaCyc pathway diagram

Processes:
1. UDP-α-D-glucose <=> UDP-α-D-galactose
   catalysed by: UDP-glucose 4-epimerase (needs or is activated by NAD+) (inhibited by UDP, NADPH, UDP-α-D-glucuronate, NADH, UDP-α-D-xylose, UDP-L-arabinose, UDP-N-acetyl-α-D-glucosamine); UDP-galactose 4-epimerase; UDP-glucose 4-epimerase; GalE; Rv3634c; UgeA [cytoplasm]; GalE (needs or is activated by NAD+) (inhibited by UMP, P1-uridyl-P2-methyl diphosphate, UDP-6-deoxy-α-D-galactose, P1-uridyl-P2-phenyl diphosphate, uridine-5'-diphosphate chloroacetol, 8-anilinonaphthalenesulfonate, p-(bromoacetamido)phenyl uridyl pyrophosphate, uridine-5'-diphosphate bromoacetol); UDP-galactose 4-epimerase (needs or is activated by NAD+) (inhibited by NADH)
2. UDP-α-D-galactose <=> UDP-Galf
   catalysed by: Glf (needs or is activated by FAD) (inhibited by UDP-[3-F]galactofuranose); Glf; UgmA
3. trans,octacis-decaprenyl phosphate + UDP-N-acetyl-α-D-glucosamine => N-acetyl-α-D-glucosaminyl-diphospho-trans,octacis-decaprenol + UMP
   catalysed by: Rfe
4. dTDP-β-L-rhamnose + N-acetyl-α-D-glucosaminyl-diphospho-trans,octacis-decaprenol => α-L-rhamnopyranosyl-(1→3)-N-acetyl-α-D-glucosaminyl-diphospho-trans,octacis-decaprenol + dTDP + H+
   catalysed by: WbbL
5. α-L-rhamnopyranosyl-(1→3)-N-acetyl-α-D-glucosaminyl-diphospho-trans,octacis-decaprenol + UDP-Galf => UDP + β-D-galactofuranosyl-(1→4)-α-L-rhamnopyranosyl-(1→3)-N-acetyl-α-D-glucosaminyl-diphospho-trans,octacis-decaprenol + H+
   catalysed by: Rv3782
6. β-D-galactofuranosyl-(1→4)-α-L-rhamnopyranosyl-(1→3)-N-acetyl-α-D-glucosaminyl-diphospho-trans,octacis-decaprenol + UDP-Galf => β-D-galactofuranosyl-(1→5)-β-D-galactofuranosyl-(1→4)-α-L-rhamnopyranosyl-(1→3)-N-acetyl-α-D-glucosaminyl-diphospho-trans,octacis-decaprenol + H+ + UDP
   catalysed by: Rv3782
7. 28 UDP-Galf + β-D-galactofuranosyl-(1→5)-β-D-galactofuranosyl-(1→4)-α-L-rhamnopyranosyl-(1→3)-N-acetyl-α-D-glucosaminyl-diphospho-trans,octacis-decaprenol => 28 H+ + [β-D-galactofuranosyl-(1→5)-β-D-galactofuranosyl-(1→6)]14-β-D-galactofuranosyl-(1→5)-β-D-galactofuranosyl-(1→4)--L-rhamnopyranosyl-(1→3)-N-acetyl-α-D-glucosaminyl-diphospho-trans,octacis-decaprenol + 28 UDP
   catalysed by: Rv3808c
8. A + [β-D-galactofuranosyl-(1→5)-β-D-galactofuranosyl-(1→6)]14-β-D-galactofuranosyl-(1→5)-β-D-galactofuranosyl-(1→4)--L-rhamnopyranosyl-(1→3)-N-acetyl-α-D-glucosaminyl-diphospho-trans,octacis-decaprenol + 3 trans,octacis-decaprenylphospho-β-D-arabinofuranose => 3 trans,octacis-decaprenyl phosphate + A(H2) + mycobacterial arabinogalactan primed with arabinofuran + 4 H+
   catalysed by: AftA
9. 51 trans,octacis-decaprenylphospho-β-D-arabinofuranose + mycobacterial arabinogalactan primed with arabinofuran => 51 H+ + 51 trans,octacis-decaprenyl phosphate + mycobacterial arabinogalactan containing linear arabinofuran
   catalysed by: EmbB; EmbA
10. 3 trans,octacis-decaprenylphospho-β-D-arabinofuranose + mycobacterial arabinogalactan containing linear arabinofuran => 3 trans,octacis-decaprenyl phosphate + mycobacterial arabinogalactan containing α(1->3) arabinofuran linkages
   catalysed by: AftC [plasma membrane]
11. 31 trans,octacis-decaprenylphospho-β-D-arabinofuranose + mycobacterial arabinogalactan containing α(1->3) arabinofuran linkages => mycobacterial arabinogalactan containing extended α(1->3) arabinofuran linkages + 31 trans,octacis-decaprenyl phosphate
   catalysed by: EmbB; EmbA
12. mycobacterial arabinogalactan containing extended α(1->3) arabinofuran linkages + 6 trans,octacis-decaprenylphospho-β-D-arabinofuranose => 6 trans,octacis-decaprenyl phosphate + mycobacterial arabinogalactan containing α(1->3) and β(1->2) arabinofuran linkages
   catalysed by: AftB
13. trans,octacis-decaprenyl phosphate + PRPP + H+ => diphosphate + trans,octacis-decaprenylphospho-β-D-ribofuranose 5-phosphate
   catalysed by: UbiA [plasma membrane]
14. trans,octacis-decaprenylphospho-β-D-ribofuranose 5-phosphate + H2O => trans,octacis-decaprenylphospho-β-D-ribofuranose + phosphate
   catalysed by: Rv3807c [plasma membrane]
15. H+ + trans,octacis-decaprenylphospho-β-D-ribofuranose + FAD => FADH2 + trans,octacis-decaprenylphospho-β-D-erythro-pentofuranosid-2-ulose
   catalysed by: MSMEG_6382; Rv3790
16. H+ + NADH + trans,octacis-decaprenylphospho-β-D-erythro-pentofuranosid-2-ulose => NAD+ + trans,octacis-decaprenylphospho-β-D-arabinofuranose
   catalysed by: MSMEG_6385; Rv3791
17. α, α'-trehalose 6-α-mycolate + a mycobacterial arabinogalactan => a mycolyl-arabinogalactan-peptidoglycan complex + α,α-trehalose
   catalysed by: FbpA; FbpC; FbpB

This is the pathway mycolyl-arabinogalactan-peptidoglycan complex biosynthesis

Identifier: PWY-6397
